MHP1 (SGD:S000003578)
GO-CAM causal activity model. Organism: Saccharomyces cerevisiae S288C.

Annotated activities:
- MHP1 acts in fungal-type cell wall organization [mutant phenotype: PMID 9090049]
- MHP1 acts in negative regulation of microtubule depolymerization [mutant phenotype: PMID 9855114]
- MHP1 has structural constituent of cytoskeleton [direct assay: PMID 9855114]
Other statements:
- MHP1 (located in microtubule) [direct assay: PMID 8947554]